butane monooxygenase alpha subunit
KEGG ortholog K21317
Symbol: bmoX
EC: 1.14.13.230

## Reactions catalysed
  Butane + NADH + H+ + Oxygen <=> 1-Butanol + NAD+ + H2O (R11448)

## Pathways
  Butanoate metabolism (map00650)
  Metabolic pathways (map01100)
  Microbial metabolism in diverse environments (map01120)
  Degradation of aromatic compounds (map01220)

## Functional classification
  Enzymes > 1. Oxidoreductases > 1.14  Acting on paired donors, with incorporation or reduction of molecular oxygen > 1.14.13  With NADH or NADPH as one donor, and incorporation of one atom of oxygen into the other donor > 1.14.13.230  butane monooxygenase (soluble)

## References
  Sluis MK et al. Molecular analysis of the soluble butane monooxygenase from 'Pseudomonas butanovora'. Microbiology 148:3617-29 (2002) doi:10.1099/00221287-148-11-3617
